Activation of the UPR pathway in tumor cells
Impact and Relevance of the Unfolded Protein Response in HNSCC. Olivier Pluquet, et al. Int J Mol Sci. 2019 Jun;20(11):2654. PMC6601021, F1

Activation of the UPR pathway in tumor cells. Cancer cells are challenged by intrinsic (oncogene activation) or extrinsic stresses (hypoxia, nutrient and oxygen deprivation, acidosis). These conditions lead to an accumulation of misfolded protein in the ER lumen, a condition referred to as <ER stress>. To overcome such challenges, cancer cells set up adaptive mechanisms including the pro-survival UPR pathway. Three UPR transducers were released from GRP78 to allow their dimerization/oligomerization or export to the Golgi. PERK kinase phosphorylates and activates the transcription factor NRF2 and phosphorylates the translation initiation factor eIF2α, leading to a global suppression of protein synthesis. Paradoxically, this phosphorylation activates the transcription factor ATF4. IRE1α activation, upon oligomerization and trans-autophosphorylation, cleaves the XBP1 mRNA in presence of the t-RNA ligase RTCB to give an unconventional spliced form named XBP1s. XBP1s protein acts as an active transcription factor. IRE1α also promotes JNK activation and controls RNA degradation of various mRNA through its RIDD (Regulated IRE1-Dependent Decay) function. ATF6α translocates to the Golgi, where its cytosolic domain is released upon cleavage by S1P and S2P proteases, to generate an active transcription factor. The three transcription factors coordinate the expression of genes coding for ER chaperones, lipid synthesis, endoplasmic reticulum-associated degradation (ERAD), autophagy machinery, antioxidant response, trafficking, in order to maintain ER homeostasis and control the survival/cell death balance. It is worth noting that GRP78 is also found on the cell surface and is secreted into the circulation favoring interactions with other cells and components of the tumor microenvironment. This opens up new avenues on the role and function of the UPR.

Candidate Homo sapiens genes, from OCR of the figure and alias matching: EIF2A, RTCB, ATF4
